A drug

[Properties]
Formula: C52H88N10O15
Exact mass: 1092.6431
Mol weight: 1093.31

[Efficacy]
Antifungal, Cell wall biosynthesis inhibitor

[Targets]
beta-1,3-glucan synthase

[Pathways of the targets]
Starch and sucrose metabolism (ko00500)

[Interactions]
DDI search

This drug is Caspofungin (INN).
KEGG drug D07626
Also called: Cancidas (TN)

[Classification]
Anatomical Therapeutic Chemical (ATC) classification > J ANTIINFECTIVES FOR SYSTEMIC USE > J02 ANTIMYCOTICS FOR SYSTEMIC USE > J02A ANTIMYCOTICS FOR SYSTEMIC USE > J02AX Other antimycotics for systemic use > J02AX04 Caspofungin
Antimicrobials > Antifungals > Cell membrane function inhibitor > Echinocandin

[Comment]
Echinocandins
ATC code: J02AX04
Chemical structure group: DG00636
Product (DG00636): D02501<JP/US>

[Cross-references]
CAS: 162808-62-0
PubChem: 51091934
ChEBI: 474180
LigandBox: D07626
J-GLOBAL: J881.580A
